MNXR104143: reaction in the MetaNetX namespace

Reaction: 3 CMP (MNXM1103302) + S3l3fn3rm2masn (MNXM165129) = 3 CMP-N-acetyl-beta-neuraminate (MNXM1103953) + L3fn3rm2masn (MNXM164880)
Not balanced or not checked.

The same reaction in each source database:
- BiGG S23TN6g: 3 H+ + 3 CMP C9H12N3O8P + S3l3fn3rm2masn[g] = 3 CMP-N-acetylneuraminate + L3fn3rm2masn[g]
